12,13-epoxyoctadeca-9,15-dienoate (cpd23730) in ModelSEED biochemistry

formula C18H29O3, charge -1, mass 294.0; SMILES CC/C=C\CC1OC1C/C=C\CCCCCCCC(=O)[O-]; InChIKey BKKGUKSHPCTUGE-OOHFSOINSA-M

Synonyms: (9Z,15Z)-12,13-epoxy-octadeca-9,15-dienoate; (9Z,15Z)-12,13-epoxy-octadeca-9,15-dienoic acid; (9Z,15Z)-12,13-epoxy-octadecadienoate; 12,13-epoxyoctadeca-9,15-dienoic acid; A-12(13)-EpODE

MetaCyc CPD-13090

Formed in:
- 2 NADPH + O2 + Linolenate => H2O + 2 NADP + 12,13-epoxyoctadeca-9,15-dienoate (rxn22456)
- O2 + Linolenate + Reduced flavin <=> H2O + H+ + Flavin + 12,13-epoxyoctadeca-9,15-dienoate (rxn47993)
Consumed in:
- H2O + 12,13-epoxyoctadeca-9,15-dienoate <=> 12,13-dihydroxyoctadeca-9,15-dienoate (rxn22462)